# UCHL3
Organism: Homo sapiens
Identifier: P15374
Protein name: Ubiquitin carboxyl-terminal hydrolase isozyme L3

Regulation collected from pathway and interaction resources:
1. ATM (Serine-protein kinase ATM) activates UCHL3 [PhosphoSite, SIGNOR, SPIKE; PMID 27941124, 17525332]
2. GLI1 (Transcription activator GLI1) induces transcription of UCHL3 [TFactS; PMID 19095649]
3. Phosphorylation at Ser75 by ATM [PhosphoSite, SIGNOR; PMID 27941124]
4. Binding partners, no direction known: ATXN7L3 [HPRD, SPIKE; PMID 16713569, 17145710]; CLPB [HINT, IntAct; PMID 19615732, 33961781]; NEDD8 [HINT, HPRD, Lit-BM-17, SPIKE; PMID 14673145, 9790970, 16503656, 16713569]; UBC [BioGRID, HINT, Lit-BM-17; PMID 30589182, 36142702, 10518943, 14673145, 15531586, 18601651, 19154770, 20622874, 22284438, 23801757, 25590432, 27066941, 28190767, 28338014, 28935764, 29576527, 32865982, 33141564, 33238157, 34642328, 35349166, 36114200, 9521656, 9790970]

Intercellular roles and location: intracellular, receptor, transmembrane